Spinocerebellar degeneration
KEGG disease H01616
Category: Neurodegenerative disease

Spinocerebellar degenerations are neurodegenerative diseases that involve the cerebellum, brain stem, spinal cord, and basal ganglia to various degrees. Patients display limb and truncal ataxia, dysarthria, dysphagia, extrapyramidal sign, pyramidal sign, and autonomic disorder. Spinocerebellar degeneration includes both sporadic and hereditary forms. Most cases of sporadic spinocerebellar degeneration are now considered to be multiple system atrophy (MSA). Hereditary spinocerebellar degeneration includes autosomal dominant types and autosomal recessive types.

## Subgroups
  Spinocerebellar ataxia
  Dentatorubropallidoluysian atrophy
  Friedreich ataxia
  Ataxia with isolated vitamin E deficiency
  Ataxia with ocular apraxia
  Autosomal recessive spastic ataxia of Charlevoix-Saguenay

## Classification
  Human diseases in ICD-11 classification > 08 Diseases of the nervous system > Movement disorders > 8A03  Ataxic disorders

## Comment
  Autosomal dominant type: Spinocerebellar ataxia (SCA), Dentatorubropallidoluysian atrophy (DRPLA)
  Autosomal recessive type: Friedreich ataxia (FA), Ataxia with isolated vitamin E deficiency (AVED), Ataxia with ocular apraxia (AOA), Autosomal recessive spastic ataxia of Charlevoix-Saguenay (ARSACS)

## Cross-references
  ICD-11: 8A03
  MeSH: D013132

## References
  Kawai Y et al. Cognitive impairment in spinocerebellar degeneration. Eur Neurol 61:257-68 (2009) doi:10.1159/000206850
  Jayadev S and Bird TD. Hereditary ataxias: overview. Genet Med 15:673-83 (2013) doi:10.1038/gim.2013.28
